Relations of Homo sapiens ALDH3B2 in Recon X, through Pathway Commons
These relations were computed from reaction records, so a cited paper may support only one of the underlying steps.

ALDH3B2 catalyses a step that follows the step catalysed by AACS [PMID 6884990, 10843999, 11579996, 11946484, 12623130, 12810727]; AANAT [PMID 6884990, 8661026, 10722724, 12810727, 13084583]; ACAT2 [PMID 6884990, 12810727]; ACOT12 [PMID 238571, 2901103, 6109001, 6884990, 10843999, 11579996 and 5 more]; ACOT6 [PMID 6884990, 9153233, 10092594, 10578051, 10817395, 10944470 and 6 more]; ACP2 [PMID 3741411, 6884990, 10884298, 12239217, 12543708, 12810727 and 1 more]; ACP3 [PMID 3741411, 6884990, 10884298, 12239217, 12543708, 12810727 and 1 more]; ACP5 [PMID 3741411, 6884990, 10884298, 12239217, 12543708, 12810727 and 1 more]; ACP6 [PMID 3741411, 6884990, 10884298, 12239217, 12543708, 12810727 and 1 more]; ACSBG2 [PMID 11579996, 11946484, 16868315, 17762044]; ACSL1 [PMID 1531127, 6884990, 11579996, 11946484, 12810727, 15292367]; ACSL3 [PMID 1531127, 6884990, 11579996, 11946484, 12810727, 15292367]; ACSL4 [PMID 6884990, 11579996, 11946484, 12810727, 15292367]; ACSL5 [PMID 1531127, 11579996, 11946484]; ACSS2 [PMID 10843999, 11579996, 11946484, 12623130]; ADH1A [PMID 2296157, 3466164, 6487654, 9823300, 10424772, 11762128 and 4 more]; ADH1B [PMID 2296157, 3466164, 6487654, 9823300, 10424772, 11762128 and 5 more]; ADH1C [PMID 2296157, 3466164, 6487654, 9823300, 10424772, 11762128 and 4 more]; ADH4 [PMID 2296157, 3466164, 6487654, 9823300, 10424772, 11762128 and 4 more]; ADH5 [PMID 2296157, 3466164, 6487654, 9823300, 10424772, 11762128 and 4 more]; ADH6 [PMID 2296157, 3466164, 6487654, 9823300, 10424772, 11762128 and 4 more]; ADH7 [PMID 2296157, 3466164, 6487654, 9823300, 10424772, 11762128 and 4 more]; ADHFE1 [PMID 2296157, 3466164, 6487654, 9823300, 10424772, 11762128 and 4 more]; ADK [PMID 11579996, 11946484]; ADSL [PMID 1302001, 2004782, 11579996, 11946484].
ALDH3B2 catalyses a step that follows the step catalysed by AGPAT1 [PMID 838734, 6884990, 12810727]; AGPAT2 [PMID 6884990, 12810727]; AGPAT4 [PMID 6884990, 12810727]; AGPAT5 [PMID 6884990, 12810727]; AK1 [PMID 11579996, 11946484]; AK3 [PMID 11078702, 11485571]; AK5 [PMID 9434148, 11078702, 11579996, 11946484]; AK7 [PMID 11579996, 11946484]; AKR1A1 [PMID 11003211, 12616643, 14576493, 19382904, 19382905]; AKR7A2 [PMID 2296157, 6487654, 9823300, 12071861, 15987839]; ALDH1A3 [PMID 5498429, 11579996, 11946484, 12616643]; ALDH3A1 [PMID 5498429, 11579996, 11946484, 12616643]; ALDH3B1 [PMID 5498429, 11579996, 11946484, 12616643]; ALDOB [PMID 2996495, 6284103, 6298387, 11434452]; ALDOC [PMID 2996495, 6284103, 6298387, 11434452]; ALPG [PMID 3741411, 6884990, 10884298, 12239217, 12543708, 12810727 and 1 more]; ALPI [PMID 3741411, 6884990, 10884298, 12239217, 12543708, 12810727 and 1 more]; ALPL [PMID 3741411, 6884990, 10884298, 12239217, 12543708, 12810727 and 1 more]; ALPP [PMID 3741411, 6884990, 10884298, 12239217, 12543708, 12810727 and 1 more]; ANPEP [PMID 6884990, 12675513, 12810727]; AOC1 [PMID 2071588, 8920635, 9653080, 10344773, 11306106, 12072962 and 1 more]; AOC2 [PMID 2071588, 3753983, 6422947, 8255365, 8920635, 9653080 and 8 more]; AOC3 [PMID 2071588, 3753983, 6422947, 8255365, 8920635, 9653080 and 10 more]; APRT [PMID 11579996, 11946484, 14674717, 15196008]; ASNS [PMID 2564390, 2886907, 11579996, 11946484].
ALDH3B2 catalyses a step that follows the step catalysed by BAAT [PMID 6884990, 9153233, 10092594, 10578051, 10817395, 10884298 and 10 more]; BPNT1 [PMID 10224133, 11579996, 11946484]; CHAT [PMID 6884990, 10861222, 12810727]; CHKA [PMID 5498429]; CNDP1 [PMID 4919261, 6884990, 6993048, 12473676, 12810727, 20178671]; CNDP2 [PMID 964683, 4074331, 4919261, 6884990, 6993048, 12473676 and 2 more]; COASY [PMID 6884990, 11579996, 11923312, 11946484, 12810727]; COMT [PMID 1847521, 6422947, 9732974]; CPT1A [PMID 44, 1988962, 3955080, 6884990, 7551818, 7977144 and 33 more]; CPT1B [PMID 44, 1988962, 3955080, 6884990, 7551818, 7977144 and 33 more]; CPT1C [PMID 44, 1988962, 3955080, 6884990, 7551818, 7977144 and 32 more]; CPT2 [PMID 44, 1528846, 1988962, 3955080, 6884990, 7551818 and 33 more]; CYP27A1 [PMID 2403362, 6884990, 12810727]; CYP2E1 [PMID 8627510, 10620320, 12616643, 17084996, 17084997]; DGAT1 [PMID 6884990, 11481335, 12810727]; DGAT2 [PMID 6884990, 11481335, 12810727]; DPEP1 [PMID 964683, 4074331, 6884990, 12810727]; ELOVL4 [PMID 6884990, 11138005, 12810727, 15189125, 18329855]; ENPP1 [PMID 1315502, 3741411, 6884990, 10884298, 11579996, 11946484 and 4 more]; ETNK1 [PMID 5498429]; ETNK2 [PMID 5498429]; FAM227B [PMID 448355, 487087, 11579996, 11946484]; FASN [PMID 2669958, 6884990, 7567999, 9759482, 11579996, 11756679 and 5 more]; GALK1 [PMID 448355, 487087, 11579996, 11946484]; GAMT [PMID 2001229, 6884990, 12810727].
ALDH3B2 catalyses a step that follows the step catalysed by GATM [PMID 6884990, 8547310, 12810727]; GLB1 [PMID 2061324, 5432798, 5498429, 11018465]; GLYCTK [PMID 220505, 5671058, 11579996, 11946484]; GMPS [PMID 11579996, 11946484]; GNPAT [PMID 6884990, 9459311, 9536089, 12810727]; GNPNAT1 [PMID 6884990, 12810727]; GPAT4 [PMID 6884990, 12810727]; GPD2 [PMID 1924964, 2009071, 2884217, 6884990, 7341659, 10843999 and 3 more]; GUK1 [PMID 11078702]; HACD1 [PMID 6884990, 8602861, 8661012, 10395894, 10721716, 12810727 and 1 more]; HACD2 [PMID 6884990, 8602861, 8661012, 10395894, 10721716, 12810727 and 1 more]; HIBCH [PMID 6884990, 8824301, 12810727, 13457352]; HLCS [PMID 11579996, 11946484]; HMGCR [PMID 6833883, 6884990, 10698924, 12810727, 17015489, 18216769]; HMGCS1 [PMID 1358203, 6884990, 7913309, 12810727]; HMGCS2 [PMID 1358203, 6884990, 7893153, 12810727]; IDH1 [PMID 1735445, 1988962, 2355017, 6361812, 6884990, 7892212 and 1 more]; IDH2 [PMID 1735445, 1988962, 2355017, 6361812, 6884990, 7892212 and 1 more]; ITPA [PMID 10727395, 11078702]; LAP3 [PMID 6884990, 12675513, 12810727]; LEFTY1 [PMID 438652, 6173037, 6884990, 10749848, 10884298, 11579996 and 3 more]; MAOA [PMID 2071588, 3753983, 4156831, 6422947, 8255365, 8920635 and 9 more]; MAOB [PMID 2071588, 3753983, 4156831, 6422947, 8255365, 8920635 and 9 more]; MAT1A [PMID 6884990, 12810727]; MAT2A [PMID 6884990, 12810727].
ALDH3B2 catalyses a step that follows the step catalysed by MAT2B [PMID 6884990, 12810727]; MOGAT1 [PMID 6884990, 12810727]; MOGAT2 [PMID 6884990, 12810727]; NADSYN1 [PMID 11579996, 11946484]; NME1 [PMID 11078702]; NME2 [PMID 11078702]; NME3 [PMID 11078702]; NME4 [PMID 9099850, 11078702]; NME6 [PMID 11078702]; NMNAT2 [PMID 11579996, 11946484, 12574164, 14516279]; NMNAT3 [PMID 11579996, 11946484, 12574164, 14516279]; NUDT12 [PMID 3741411, 6884990, 10884298, 12239217, 12543708, 12810727 and 1 more]; NUDT2 [PMID 7767787, 9479504, 11579996, 11946484]; NUDT5 [PMID 10567213, 10722730, 11579996, 11946484, 12717453]; OXSM [PMID 9759482, 11579996, 11946484, 14598172, 18406340]; PDE10A [PMID 8884271, 9210593, 9419816, 10725373, 10872825, 10906126 and 15 more]; PDE11A [PMID 8884271, 9210593, 9419816, 10725373, 10872825, 10906126 and 15 more]; PDE1B [PMID 8884271, 9210593, 9419816, 10725373, 10872825, 10906126 and 15 more]; PDE1C [PMID 8884271, 9210593, 9419816, 10725373, 10872825, 10906126 and 15 more]; PDE3A [PMID 8884271, 9210593, 9419816, 10725373, 10872825, 10906126 and 15 more]; PDE4A [PMID 8884271, 9210593, 9419816, 10725373, 10872825, 10906126 and 15 more]; PDE4B [PMID 8884271, 9210593, 9419816, 10725373, 10872825, 10906126 and 15 more]; PDE4D [PMID 8884271, 9210593, 9419816, 10725373, 10872825, 10906126 and 15 more]; PDE7B [PMID 8884271, 9210593, 9419816, 10725373, 10872825, 10906126 and 15 more]; PDE8B [PMID 8884271, 9210593, 9419816, 10725373, 10872825, 10906126 and 15 more].
ALDH3B2 catalyses a step that follows the step catalysed by PEPD [PMID 2317925, 6884990, 12810727, 14580160, 15552267, 18340504]; PIGW [PMID 6884990, 12810727, 14517336]; PPCDC [PMID 11579996, 11923312, 11946484]; PPCS [PMID 11579996, 11946484]; PRPS1 [PMID 11579996, 11946484]; PRPS2 [PMID 11579996, 11946484]; PTGR3 [PMID 2296157, 6487654, 9823300, 11762128, 12071861, 12592711 and 2 more]; PYCR1 [PMID 438652, 6173037, 6884990, 10749848, 10884298, 11579996 and 3 more]; PYCR2 [PMID 438652, 6173037, 6884990, 10749848, 10884298, 11579996 and 3 more]; PYCR3 [PMID 438652, 6173037, 6884990, 10749848, 10884298, 11579996 and 3 more]; SAT1 [PMID 6884990, 7873553, 12803540, 12810727]; SAT2 [PMID 6884990, 12803540, 12810727]; SEPHS1 [PMID 6461656, 8811175, 11579996, 11946484]; SGPL1 [PMID 11579996, 11946484, 13163064, 15105273, 15659606]; SHMT1 [PMID 627563, 6884990, 8505317, 8611185, 9038835, 12810727]; SLC25A16 [PMID 6884990, 12810727, 14598172]; SLC27A2 [PMID 6884990, 11579996, 11591435, 11946484, 12810727, 16357361 and 3 more]; SLC27A3 [PMID 11579996, 11946484, 16357361, 16868315, 17495600, 17901542]; SLC27A4 [PMID 9, 2009, 10518211, 11579996, 11946484, 12856180 and 5 more]; SLC27A5 [PMID 11579996, 11946484, 16357361, 16868315, 17495600, 17901542]; SLC27A6 [PMID 11579996, 11946484, 16357361, 16868315, 17495600, 17901542]; SLC33A1 [PMID 6884990, 12810727]; SLC36A1 [PMID 6884990, 11390972, 11959859, 12810727]; SLC38A1 [PMID 6884990, 10747860, 10891391, 10930503, 11325958, 11342143 and 2 more]; SLC38A2 [PMID 6884990, 10747860, 10891391, 10930503, 11325958, 11342143 and 2 more].
ALDH3B2 catalyses a step that follows the step catalysed by SLC38A4 [PMID 6884990, 10747860, 10891391, 10930503, 11325958, 11342143 and 2 more]; SLC38A5 [PMID 6884990, 12810727, 12845534, 18195088]; SLC3A2 [PMID 6884990, 10734121, 10863037, 12810727, 14770310]; SLC6A14 [PMID 6884990, 10747860, 10891391, 10930503, 11325958, 11342143 and 2 more]; SLC6A5 [PMID 6884990, 12719981, 12810727]; SLC7A10 [PMID 6884990, 10734121, 10863037, 12810727, 14770310]; SLC7A5 [PMID 6884990, 12810727, 14770309, 14770310]; SLC7A6 [PMID 6884990, 12810727, 14770309, 14770310]; SLC7A8 [PMID 6884990, 10734121, 10863037, 12810727, 14770310]; SOAT1 [PMID 6884990, 8407899, 9020103, 9857049, 12810727, 15850387]; SOAT2 [PMID 6884990, 9756920, 12810727]; SPTLC1 [PMID 6884990, 9363775, 12810727]; SPTLC2 [PMID 6884990, 9363775, 12810727]; TPP1 [PMID 3293467, 4778946, 6746633, 6884990, 7171621, 12810727].
ALDH3B2 catalyses a step that precedes the step catalysed by AACS [PMID 6884990, 10843999, 11579996, 11946484, 12616643, 12623130 and 1 more]; ACAT2 [PMID 6884990, 12810727, 15733928]; ACLY [PMID 2295639, 6884990, 12810727]; ACOT12 [PMID 238571, 2901103, 6884990, 10843999, 12810727, 14086739]; ACOT6 [PMID 6884990, 9153233, 10092594, 10578051, 10817395, 10944470 and 6 more]; ACP2 [PMID 3741411, 6884990, 10884298, 12239217, 12543708, 12810727 and 1 more]; ACP3 [PMID 3741411, 6884990, 10884298, 12239217, 12543708, 12810727 and 1 more]; ACP5 [PMID 3741411, 6884990, 10884298, 12239217, 12543708, 12810727 and 1 more]; ACP6 [PMID 3741411, 6884990, 10884298, 12239217, 12543708, 12810727 and 1 more]; ACSBG2 [PMID 6884990, 12810727, 16868315, 17762044]; ACSL1 [PMID 1531127, 6884990, 11579996, 11946484, 12810727, 15292367]; ACSL3 [PMID 1531127, 6884990, 11579996, 11946484, 12810727, 15292367]; ACSL4 [PMID 6884990, 11579996, 11946484, 12810727, 15292367]; ACSL5 [PMID 1531127, 6884990, 12810727]; ACSS2 [PMID 6884990, 10843999, 12616643, 12623130, 12810727]; ACY1 [PMID 9518469, 12616643]; ACY3 [PMID 8252036, 10837925, 12616643]; ADH1A [PMID 3466164, 10424772, 12616643]; ADH1B [PMID 3466164, 10424772, 12616643]; ADH1C [PMID 3466164, 10424772, 12616643]; ADH4 [PMID 3466164, 10424772, 12616643]; ADH5 [PMID 3466164, 10424772, 12616643]; ADH6 [PMID 3466164, 10424772, 12616643]; ADH7 [PMID 3466164, 10424772, 12616643]; ADHFE1 [PMID 3466164, 10424772, 12616643].
ALDH3B2 catalyses a step that precedes the step catalysed by AHCY [PMID 2596825, 6884990, 12590576, 12810727]; AK1 [PMID 11579996, 11946484]; AK3 [PMID 11078702, 11485571]; AK5 [PMID 9434148, 11078702, 11579996, 11946484]; AK7 [PMID 11579996, 11946484]; AKR1A1 [PMID 5498429, 12009299, 12669231]; AKR1B1 [PMID 5498429, 12009299, 12669231]; ALDH1A1 [PMID 5498429, 12616643]; ALDH1A2 [PMID 5498429, 12616643]; ALDH1A3 [PMID 5498429, 11579996, 11946484, 12616643]; ALDH1B1 [PMID 2396980, 3578517, 9160046, 15843442]; ALDH2 [PMID 2396980, 3578517, 9160046, 15843442]; ALDH3A1 [PMID 5498429, 11579996, 11946484, 12616643]; ALDH3A2 [PMID 2396980, 3578517, 5498429, 9160046, 12616643, 15843442]; ALDH3B1 [PMID 5498429, 11579996, 11946484, 12616643]; ALDH7A1 [PMID 2396980, 3578517, 5498429, 9160046, 12616643, 15843442]; ALDH9A1 [PMID 2396980, 3578517, 5498429, 9160046, 12616643, 15843442]; ALPG [PMID 3741411, 6884990, 10884298, 12239217, 12543708, 12810727 and 1 more]; ALPI [PMID 3741411, 6884990, 10884298, 12239217, 12543708, 12810727 and 1 more]; ALPL [PMID 3741411, 6884990, 10884298, 12239217, 12543708, 12810727 and 1 more]; ALPP [PMID 3741411, 6884990, 10884298, 12239217, 12543708, 12810727 and 1 more]; AMPD1 [PMID 1400401, 2345176, 11579996, 11946484]; AMPD2 [PMID 1400401, 2345176, 11579996, 11946484]; AMPD3 [PMID 1400401, 2345176, 11579996, 11946484]; AQP9 [PMID 2296157, 6487654, 9733774, 12096044, 15987839, 16126913].
ALDH3B2 catalyses a step that precedes the step catalysed by BAAT [PMID 6884990, 9153233, 10092594, 10578051, 10817395, 10884298 and 10 more]; CANT1 [PMID 12234496, 12600208, 15652174, 16752921, 17095758]; CHAT [PMID 6884990, 10861222, 12810727]; CNDP1 [PMID 4919261, 6884990, 6993048, 12473676, 12810727, 20178671]; CNDP2 [PMID 964683, 4074331, 4919261, 6884990, 6993048, 12473676 and 2 more]; COASY [PMID 11579996, 11946484]; COMT [PMID 1847521, 2071588, 11306106]; CPT1A [PMID 44, 3955080, 6884990, 7551818, 7977144, 8214594 and 30 more]; CPT1B [PMID 44, 3955080, 6884990, 7551818, 7977144, 8214594 and 30 more]; CPT1C [PMID 44, 3955080, 6884990, 7551818, 7977144, 8214594 and 30 more]; CPT2 [PMID 44, 3955080, 6884990, 7551818, 7977144, 8214594 and 30 more]; CTPS1 [PMID 5498429]; CYB5D1 [PMID 2296157, 6487654, 15987839, 18831974]; CYP27A1 [PMID 2403362, 6884990, 12810727]; DCTD [PMID 5498429, 7642519, 7685356]; DPEP1 [PMID 964683, 4074331, 6884990, 12810727]; ENPP1 [PMID 3741411, 6884990, 10884298, 12239217, 12543708, 12810727 and 1 more]; ENTPD1 [PMID 11923312, 11994049, 13163064, 15893380]; ENTPD3 [PMID 11923312, 11994049, 13163064, 15893380]; ENTPD8 [PMID 11923312, 11994049, 13163064, 15893380]; FASN [PMID 6884990, 9759482, 11579996, 11756679, 11946484, 12810727 and 3 more]; GAMT [PMID 2001229, 6884990, 12810727]; GATM [PMID 6884990, 8547310, 12810727]; GLUL [PMID 5498429]; GLYCTK [PMID 4561013, 6884990, 12810727, 12815048].
ALDH3B2 catalyses a step that precedes the step catalysed by GNE [PMID 4310599, 11078702, 11278832]; GNMT [PMID 6884990, 10843803, 11810299, 12810727]; GPD2 [PMID 1924964, 2009071, 2884217, 6884990, 7341659, 10843999 and 3 more]; GSS [PMID 6884990, 12810727]; GUCY1A1 [PMID 1352257, 7601467, 7761400, 7777544, 7954658, 8838319 and 9 more]; GUCY1A2 [PMID 1352257, 7601467, 7761400, 7777544, 7954658, 8838319 and 9 more]; GUCY1B1 [PMID 1352257, 7601467, 7761400, 7777544, 7954658, 8838319 and 9 more]; GUCY1B2 [PMID 1352257, 7601467, 7761400, 7777544, 7954658, 8838319 and 9 more]; GUCY2C [PMID 1352257, 7601467, 7761400, 7777544, 7954658, 8838319 and 9 more]; GUCY2D [PMID 1352257, 7601467, 7761400, 7777544, 7954658, 8838319 and 9 more]; GUCY2F [PMID 1352257, 7601467, 7761400, 7777544, 7954658, 8838319 and 9 more]; GUK1 [PMID 11078702]; HIBCH [PMID 3888072, 5498429]; IDH1 [PMID 1735445, 1988962, 2355017, 6361812, 6884990, 7892212 and 1 more]; IDH2 [PMID 1735445, 1988962, 2355017, 6361812, 6884990, 7892212 and 1 more]; ITPA [PMID 10727395, 11078702]; LDHA [PMID 2296157, 2440048, 6487654, 11377399, 15240094, 15987839]; LDHAL6A [PMID 2296157, 2440048, 6487654, 11377399, 15240094, 15987839]; LDHAL6B [PMID 2296157, 2440048, 6487654, 11377399, 15240094, 15987839]; LDHB [PMID 2296157, 2440048, 6487654, 11377399, 15240094, 15987839]; LDHD [PMID 2296157, 6487654, 11955284, 12127981, 15987839]; LEFTY1 [PMID 438652, 6173037, 6884990, 10749848, 10884298, 11579996 and 3 more]; LGSN [PMID 5498429]; NADSYN1 [PMID 11579996, 11946484]; NME1 [PMID 11078702].
ALDH3B2 catalyses a step that precedes the step catalysed by NME2 [PMID 11078702]; NME3 [PMID 11078702]; NME4 [PMID 9099850, 11078702]; NME6 [PMID 11078702]; NMNAT2 [PMID 11579996, 11946484, 12574164, 14516279]; NMNAT3 [PMID 11579996, 11946484, 12574164, 14516279]; NPR1 [PMID 1352257, 7601467, 7761400, 7777544, 7954658, 8838319 and 9 more]; NT5C2 [PMID 11133996, 11579996, 11946484]; NUDT12 [PMID 3741411, 6884990, 10884298, 12239217, 12543708, 12810727 and 1 more]; OXSM [PMID 9759482, 11579996, 11946484, 14598172, 18406340]; PEPD [PMID 2317925, 6884990, 12810727, 14580160, 15552267, 18340504]; PNPO [PMID 5498429, 6380540]; PRPS1 [PMID 11579996, 11946484]; PRPS2 [PMID 11579996, 11946484]; PYCR1 [PMID 438652, 6173037, 6884990, 10749848, 10884298, 11579996 and 3 more]; PYCR2 [PMID 438652, 6173037, 6884990, 10749848, 10884298, 11579996 and 3 more]; PYCR3 [PMID 438652, 6173037, 6884990, 10749848, 10884298, 11579996 and 3 more]; RBKS [PMID 15234337]; RHBG [PMID 1417776, 5498429, 8595899, 10444453, 11024028, 12920597 and 2 more]; SGPL1 [PMID 11579996, 11946484, 13163064, 15105273, 15659606]; SHMT1 [PMID 6884990, 8505317, 8611185, 9038835, 12810727]; SLC12A1 [PMID 5498429, 7629105, 8640224, 10617769, 12657561, 12739168]; SLC12A4 [PMID 5498429, 8663127, 10187864, 10347194, 10600773, 12657561 and 1 more]; SLC12A6 [PMID 5498429, 8663127, 10187864, 10347194, 10600773, 12657561 and 1 more]; SLC12A7 [PMID 5498429, 8663127, 10187864, 10347194, 10600773, 12657561 and 1 more].
ALDH3B2 catalyses a step that precedes the step catalysed by SLC16A3 [PMID 2296157, 6487654, 7835905, 8476015, 9425115, 9508842 and 9 more]; SLC16A7 [PMID 2296157, 6487654, 7835905, 8476015, 9425115, 9508842 and 9 more]; SLC16A8 [PMID 2296157, 6487654, 7835905, 8476015, 9425115, 9508842 and 9 more]; SLC24A2 [PMID 5498429, 9478004, 10484410, 10662833, 11294880, 12379639 and 1 more]; SLC25A16 [PMID 6884990, 12810727, 14598172]; SLC27A2 [PMID 6884990, 11579996, 11591435, 11946484, 12810727, 16357361 and 3 more]; SLC27A3 [PMID 6884990, 12810727, 16357361, 16868315, 17495600, 17901542]; SLC27A4 [PMID 9, 2009, 6884990, 10518211, 12810727, 12856180 and 5 more]; SLC27A5 [PMID 6884990, 12810727, 16357361, 16868315, 17495600, 17901542]; SLC27A6 [PMID 6884990, 12810727, 16357361, 16868315, 17495600, 17901542]; SLC32A1 [PMID 6884990, 12750892, 12810727, 15383652]; SLC36A1 [PMID 6884990, 11390972, 11959859, 12810727]; SLC38A5 [PMID 6884990, 12810727, 12845534, 18195088]; SLC3A2 [PMID 6884990, 10734121, 10863037, 12810727, 14770310]; SLC6A5 [PMID 6884990, 12719981, 12810727]; SLC7A10 [PMID 6884990, 10734121, 10863037, 12810727, 14770310]; SLC7A5 [PMID 6884990, 12810727, 14770309, 14770310]; SLC7A6 [PMID 6884990, 12810727, 14770309, 14770310]; SLC7A8 [PMID 6884990, 10734121, 10863037, 12810727, 14770310]; SLC7A9 [PMID 2296157, 6487654, 12616643, 12739169, 15987839]; SLC9A1 [PMID 2536298, 2581505, 5498429, 7631746, 8199403, 8595899 and 2 more]; SLC9A2 [PMID 2536298, 2581505, 5498429, 7631746, 8199403, 8595899 and 2 more]; SLC9A3 [PMID 2536298, 2581505, 5498429, 7631746, 8199403, 8595899 and 2 more]; TPP1 [PMID 3293467, 4778946, 6746633, 6884990, 7171621, 12810727]; UEVLD [PMID 2296157, 2440048, 6487654, 11377399, 15240094, 15987839].
ALDH3B2 controls consumption of (3,4-dihydroxyphenyl)acetate [PMID 2071588, 11306106]; (4-hydroxy-3-methoxyphenyl)acetaldehyde [PMID 6422947, 9732974]; (4-hydroxyphenyl)acetaldehyde [PMID 3753983]; (R)-lactaldehyde [PMID 2296157, 6487654, 15987839]; (S)-lactaldehyde [PMID 2296157, 6487654, 15987839]; 1-methylimidazole-4-acetaldehyde [PMID 10344773]; 3'-dephospho-CoA(2-) [PMID 11579996, 11946484]; 3,4-dihydroxymandelaldehyde [PMID 10424772, 12616643]; 3,4-dihydroxymandelic acid [PMID 10424772, 12616643]; 3,4-dihydroxyphenylacetaldehyde [PMID 2071588, 11306106]; 3-methoxy-4-hydroxyphenylglycolaldehyde; 4-hydroxyphenylacetate [PMID 3753983]; 4-nitrophenolate [PMID 388794, 1730777, 11797369]; 4-nitrophenyl phosphate(2-) [PMID 388794, 1730777, 11797369]; D-glucurono-6,3-lactone [PMID 3779687]; D-ribose [PMID 15234337]; IDP(3-) [PMID 15652174, 16752921, 17095758]; ITP(3-) [PMID 15652174, 16752921, 17095758]; O-phosphonatoethanaminium(1-) [PMID 5498429]; S-adenosyl-L-methionine [PMID 6884990, 12810727]; acetaldehyde [PMID 12616643]; adenosine 5'-monophosphate [PMID 11579996, 11946484]; chenodeoxycholoyl-CoA [PMID 6884990, 12810727]; coenzyme A(4-) [PMID 6884990, 12810727]; deamido-NAD(+) [PMID 11579996, 11946484].
ALDH3B2 controls consumption of glycine [PMID 6884990, 12810727]; glycochenodeoxycholate [PMID 6884990, 12810727]; glycolaldehyde [PMID 11434452]; homovanillic acid [PMID 6422947, 9732974]; nicotinate D-ribonucleotide(2-) [PMID 11579996, 11946484]; pantetheine 4'-phosphate(2-) [PMID 11579996, 11923312, 11946484, 11994049, 13163064, 15893380]; ribitol [PMID 15234337]; vanillylmandelate.
ALDH3B2 controls production of (3,4-dihydroxyphenyl)acetate [PMID 2071588, 11306106]; (4-hydroxy-3-methoxyphenyl)acetaldehyde [PMID 6422947, 9732974]; (4-hydroxyphenyl)acetaldehyde [PMID 3753983]; (R)-lactate [PMID 2296157, 6487654, 15987839]; (S)-lactate [PMID 2296157, 6487654, 15987839]; 1-methyl-4-imidazoleacetic acid [PMID 10344773]; 3'-dephospho-CoA(2-) [PMID 11579996, 11923312, 11946484, 11994049, 13163064, 15893380]; 3,4-dihydroxymandelaldehyde [PMID 10424772, 12616643]; 3,4-dihydroxymandelic acid [PMID 10424772, 12616643]; 3,4-dihydroxyphenylacetaldehyde [PMID 2071588, 11306106]; 3-methoxy-4-hydroxyphenylglycolaldehyde; 4-hydroxyphenylacetate [PMID 3753983]; 4-methylpyridine-3-sulfonic acid [PMID 6884990, 12810727]; 4-nitrophenolate [PMID 388794, 1730777, 11797369]; 4-nitrophenyl phosphate(2-) [PMID 388794, 1730777, 11797369]; D-glucarate(2-) [PMID 3779687]; D-ribose [PMID 15234337]; IDP(3-) [PMID 15652174, 16752921, 17095758]; ITP(3-) [PMID 15652174, 16752921, 17095758]; S-adenosyl-L-homocysteine [PMID 6884990, 12810727]; acetaldehyde [PMID 5498429]; acetate [PMID 12616643]; adenosine 5'-monophosphate [PMID 11579996, 11946484]; ammonium [PMID 5498429]; chenodeoxycholoyl-CoA [PMID 6884990, 12810727].
ALDH3B2 controls production of coenzyme A(4-) [PMID 6884990, 12810727]; deamido-NAD(+) [PMID 11579996, 11946484]; glycine [PMID 6884990, 12810727]; glycochenodeoxycholate [PMID 6884990, 12810727]; glycolate [PMID 11434452]; homovanillic acid [PMID 6422947, 9732974]; nicotinate D-ribonucleotide(2-) [PMID 11579996, 11946484]; pantetheine 4'-phosphate(2-) [PMID 11579996, 11946484]; ribitol [PMID 15234337]; vanillylmandelate.
ALDH3B2 controls transport of the chemical GDP(3-) [PMID 11078702]; GTP(4-) [PMID 11078702].